# butanal:NAD+ oxidoreductase (CoA-acylating)
KEGG reaction R01172

## Equation
Butanal + CoA + NAD+ <=> Butanoyl-CoA + NADH + H+

## Compounds
- NAD+ (C00003, C21H28N7O14P2)
- NADH (C00004, C21H29N7O14P2)
- CoA (C00010, C21H36N7O16P3S)
- H+ (C00080, H)
- Butanoyl-CoA (C00136, C25H42N7O17P3S)
- Butanal (C01412, C4H8O)

## Substrate-product pairs
- NAD+ / NADH (RC00001)
- CoA / Butanoyl-CoA (RC00004)
- Butanoyl-CoA / Butanal (RC00184)

## Pathways
- Butanoate metabolism (map00650)
- Metabolic pathways (map01100)
- Microbial metabolism in diverse environments (map01120)

## Enzymes
- acetaldehyde dehydrogenase (acetylating) (EC 1.2.1.10)
- butanal dehydrogenase (EC 1.2.1.57)
- propanal dehydrogenase (CoA-propanoylating) (EC 1.2.1.87)

## Orthologs
- acetaldehyde dehydrogenase (acetylating) (K00132)
- acetaldehyde dehydrogenase / alcohol dehydrogenase (adhE, K04072): E. coli adhE
- acetaldehyde dehydrogenase (mhpF, K04073): E. coli mhpF
- acetaldehyde/propanal dehydrogenase (bphJ, xylQ, K18366)

## Comment
- NADP+ (ec 1.2.1.57, see R01173)

## Cross-references
- RHEA: 22971
